Tas1r3 (MGI:MGI:1933547)
Organism: Mus musculus
Type: Gene Ontology causal activity model

Annotated activities:
- Tas1r3 has G protein-coupled receptor activity [author statement supported by traceable reference: PMID 11555487]
- Tas1r3 acts causally upstream of or within sensory perception of sweet taste [genetic interaction: PMID 20943918]
- Tas1r3 acts causally upstream of or within G protein-coupled receptor signaling pathway [author statement supported by traceable reference: PMID 11555487]
- Tas1r3 has protein binding; input Reep2; occurs in circumvallate papillae; occurs in taste receptor cell [physical interaction: PMID 20943918]
Other statements:
- Tas1r3 (located in plasma membrane) [author statement supported by traceable reference: PMID 11555487]